Complex: Casein kinase II (beta-dimer, alpha'-dimer)
Species: Bos taurus
Database: CORUM
Functions: protein phosphorylation
Purification: coimmunoprecipitation
Reference: PMID 7768894

Subunits (2):
- CSNK2A2 (casein kinase 2 alpha 2): Casein kinase II subunit alpha'
- CSNK2B (casein kinase 2 beta): Casein kinase II subunit beta
